Reaction: L-lysine:oxygen 6-oxidoreductase (deaminating)
KEGG reaction R07598

[Equation]
L-Lysine + Oxygen + H2O <=> L-2-Aminoadipate 6-semialdehyde + Hydrogen peroxide + Ammonia

[Compounds]
H2O (C00001, H2O)
Oxygen (C00007, O2)
Ammonia (C00014, NH3)
Hydrogen peroxide (C00027, H2O2)
L-Lysine (C00047, C6H14N2O2)
L-2-Aminoadipate 6-semialdehyde (C04076, C6H11NO3)

[Substrate-product pairs]
L-Lysine / L-2-Aminoadipate 6-semialdehyde (RC00062)
Oxygen / Hydrogen peroxide (RC02755)

[Enzymes]
L-lysine 6-oxidase (EC 1.4.3.20)

[Cross-references]
RHEA: 22551
